Systematic Bioinformatic Analysis of the miRNA Pathway in Inborn Errors of Amino Acid Metabolism Disorders
A Systematic Bioinformatic Analysis of the miRNA Pathway in Inborn Errors of Amino Acid Metabolism Disorders. Harun Bayrak, et al. Mol Syndromol. 2026 Mar 11;NA(NA). PMC13105711, F4

Disorders of branched-chain amino acid pathway-associated miRNAs

Candidate Homo sapiens genes, from OCR of the figure and alias matching: DLD, DBT, BCKDHB, BCKDHA
